Reaction: Benzo[a]pyrene-11,12-epoxide (MNXM10782) + H2O (WATER) = Benzo[a]pyrene-trans-11,12-dihydrodiol (MNXM10786)
Mass and charge balanced.
Compounds:
- Benzo[a]pyrene-11,12-epoxide (MNXM10782; chebi:81637), C20H12O, charge 0, SMILES C1=CC2=C(C=C1)C1=C3C(=C2)C=CC2=CC=CC(=C23)C2OC12
- H2O (WATER; mnx:WATER), H2O, charge 0, SMILES [H]O[H]
- Benzo[a]pyrene-trans-11,12-dihydrodiol (MNXM10786; chebi:81636), C20H14O2, charge 0, SMILES O[C@@H]1C2=C3C(=CC=C2)C=CC2=CC4=C(C=CC=C4)C(=C23)[C@H]1O

The same reaction in each source database:
- KEGG: Benzo[a]pyrene-11,12-epoxide + H2O <=> Benzo[a]pyrene-trans-11,12-dihydrodiol
- ModelSEED: H2O + Benzo[a]pyrene-11,12-epoxide = Benzo[a]pyrene-trans-11,12-dihydrodiol

Names: R09211
EC numbers: 3.3.2.-
Source identifiers: KEGG R09211, ModelSEED rxn16073
MetaNetX MNXR112648
